Data on one enzyme class from the literature (BRENDA)
Reaction: ATP + H2O + alpha-factor[side 1] = ADP + phosphate + alpha-factor[side 2]

Natural substrates and products:
- Ste6p plays an essential role in the export of farnesyl-modified a-type mating factors, close relationship between the ability of this class of transporters to export drugs and lipid-modified signaling molecules; Drosophila melanogaster [Ricardo 2009]
- ATP + H2O + alpha-factor/in -> ADP + phosphate + alpha-factor/out; Saccharomyces cerevisiae [Berkower 1991, Loayza 1998, Michaelis 1993, Huyer 2006]
- ATP + H2O + alpha-factor/in -> ADP + phosphate + alpha-factor/out (enzyme is responsible for transporting the alpha-factor mating pheromone out of the cell, thus performing the final step in alpha-factor biogenesis); Saccharomyces cerevisiae [Berkower 1994, Browne 1996]
- ATP + H2O + alpha-factor/in -> ADP + phosphate + alpha-factor/out (the STE6 gene product is required for secretion of the lipopeptide mating pheromone alpha-factor by Saccharomyces cerevisiae MATa cells); Saccharomyces cerevisiae [Kuchler 1993]

Substrates and products:
- ATP + H2O + alpha-factor/in -> ADP + phosphate + alpha-factor/out; Saccharomyces cerevisiae, Candida albicans [Berkower 1994, Browne 1996, Raymond 1998, Kuchler 1993, Losko 2001, Proff 2001]

kcat:
- fusion of ubiquitin to mutant enzyme Ste6p-deltaA dramatically increased its rate of turnover; Saccharomyces cerevisiae [Kelm 2004]

Localisation:
- endosome; Saccharomyces cerevisiae [Kelm 2004]
- Golgi apparatus; Saccharomyces cerevisiae [Kelm 2004]
- membrane; Saccharomyces cerevisiae [Michaelis 1993, Huyer 2006]
- membrane (integral membrane protein, at least a portion of the enzyme is exposed at the exocellular surface); Saccharomyces cerevisiae [Kuchler 1993]
- membrane (newly synthesized enzyme first travels to the cell surface via the secretory pathway, endoplasmic reticulum, Golgi, secretory vesicles, resides in the plasma membrane transiently and subsequently undergoes endocytosis and degradation in the vacuole); Saccharomyces cerevisiae [Berkower 1994]
- membrane (ubiquitinated Ste6 is associated with. Ubiquitination of Ste6 or of a trafficing factor is required for Ste6 sorting into the multivesivular bodies pathway. Ste6 recycles between an internal compartment and the plasma membrane); Saccharomyces cerevisiae [Losko 2001]
- plasma membrane (accumulates in the plasma membrane in a ubiquintinated form in endocytosis mutants); Saccharomyces cerevisiae [K๖lling 1994]
- plasma membrane (at the nonpermissive temperature Ste6p-GFP is found exclusively at the plasma membrane); Saccharomyces cerevisiae [Kelm 2004]
- plasma membrane (wild-type enzyme); Saccharomyces cerevisiae [Proff 2001]
- vacuole; Saccharomyces cerevisiae [Kelm 2004]
- vacuole (enters the secretory pathway and is transported to the vacuole by vesicular carriers); Saccharomyces cerevisiae [K๖lling 1994]
- vacuole (ubiquitination is required for the uptake of Ste6 into the lumen of the vacuole, uptake of Ste6 into the yeast vacuole is blocked in the doa4 mutant); Saccharomyces cerevisiae [Losko 2001]

Source tissue:
- germ cell; Drosophila melanogaster [Ricardo 2009]
- mesoderm; Drosophila melanogaster [Ricardo 2009]

Post-translational modification:
- accumulates in the plasma membrane in a ubiquintinated form in endocytosis mutants; Saccharomyces cerevisiae [K๖lling 1994]
- no glycoprotein (not glycosylated); Saccharomyces cerevisiae [Kuchler 1993]
- phosphoprotein; Saccharomyces cerevisiae [Michaelis 1993]
- phosphoprotein (Ste6 is phosphorylated in vivo, this phosphorylation is dependent on the presence of an acidic stretch (A-box) in the linker region shown to be important for ubiquitination and fast turnover of Ste6); Saccharomyces cerevisiae [K๖lling 2002]

Variants:
- A517P (mutant enzyme shows 0.01% of the mating efficiency of the wild-type enzyme); Saccharomyces cerevisiae [Proff 2001]
- A517T (mates with wild-type efficiency at 30°C. The organism shows 2-3fold decrease in mating at 37°C); Saccharomyces cerevisiae [Browne 1996]
- A532H (mates with wild-type efficiency at 30°C. The organism shows 2-3fold decrease in mating at 37°C); Saccharomyces cerevisiae [Browne 1996]
- DELTA-Abox (concurrent loss of phosphorylation and ubiquitination in the A-box mutant); Saccharomyces cerevisiae [K๖lling 2002]
- E439K (mutant enzyme shows 0.01% of the mating efficiency of the wild-type enzyme); Saccharomyces cerevisiae [Proff 2001]
- E531K/V533I (mutant enzyme shows 0.75% of the mating efficiency of the wild-type enzyme); Saccharomyces cerevisiae [Proff 2001]
- G1087D (mutant enzyme is completely defective for mating); Saccharomyces cerevisiae [Proff 2001]
- G1092E (mutant enzyme is completely defective for mating); Saccharomyces cerevisiae [Proff 2001]
- G320D (mutant enzyme shows 5.5% of the mating efficiency of the wild-type enzyme); Saccharomyces cerevisiae [Proff 2001]
- G320V (mutant enzyme shows 6% of the mating efficiency of the wild-type enzyme); Saccharomyces cerevisiae [Proff 2001]
- G38D (mutant enzyme is completly defective for mating, mutant enzyme does not accumulate in plasma membrane fraction); Saccharomyces cerevisiae [Proff 2001]
- G38N (mutant enzyme shows 0.06-0.01% of the mating efficiency of the wild-type enzyme); Saccharomyces cerevisiae [Proff 2001]
- G392E (mutant enzyme is completely defective for mating); Saccharomyces cerevisiae [Proff 2001]
- G392K (mutant enzyme is completely defective for mating); Saccharomyces cerevisiae [Proff 2001]
- G397D (mutant enzyme is completely defective for mating); Saccharomyces cerevisiae [Proff 2001]
- G397N (mutant enzyme shows 1.7% of the mating efficiency of the wild-type enzyme); Saccharomyces cerevisiae [Proff 2001]
- G509D (significant reduction in alpha-factor transport. The organism shows 56fold decrease in mating relative to wild-type control); Saccharomyces cerevisiae [Browne 1996]
- I521N (mates with wild-type efficiency at 30°C. The organism shows 2-3fold decrease in mating at 37°C); Saccharomyces cerevisiae [Browne 1996]
- P525L (mutant enzyme shows 7% of the mating efficiency of the wild-type enzyme at 25°C, 0.06% at 30°C and is defective for mating at 37°C); Saccharomyces cerevisiae [Proff 2001]
- R518T (mates with wild-type efficiency at 30°C. The organism shows 11fold reduction in mating at 37°C); Saccharomyces cerevisiae [Browne 1996]
- R833K/R941H (mutant enzyme shows 1.9% of the mating efficiency of the wild-type enzyme); Saccharomyces cerevisiae [Proff 2001]
- S507I (less severe reduction in alpha-factor transport. The organism shows a mating defect at 30°C); Saccharomyces cerevisiae [Browne 1996]
- S507N (mutant enzyme shows 0.5-0.85% of the mating efficiency of the wild-type enzyme); Saccharomyces cerevisiae [Proff 2001]
- S507N (significant reduction in alpha-factor transport. The organism shows 90fold decrease in mating relative to the wild-type control); Saccharomyces cerevisiae [Browne 1996]
- S507N/G508S/G509R (mutant enzyme is completely defective for mating); Saccharomyces cerevisiae [Proff 2001]
- S507R (significant reduction in alpha-factor transport. The organism shows a mating defect at 30°C); Saccharomyces cerevisiae [Browne 1996]
- S623L (3fold increased stability compared to wild-type enzyme, phosphorylation is reduced); Saccharomyces cerevisiae [K๖lling 2002]
- S632F/Q633STOP (mutant enzyme shows 1.8% of the mating efficiency of the wild-type enzyme); Saccharomyces cerevisiae [Proff 2001]
- T613A (2fold increased stability compared to wild-type enzyme, phosphorylation is not affected); Saccharomyces cerevisiae [K๖lling 2002]
- T613A/S623L (5fold increased stability compared to wild-type enzyme); Saccharomyces cerevisiae [K๖lling 2002]

Subunits:
- 1 * 145000, SDS-PAGE; Saccharomyces cerevisiae [Michaelis 1993]
- a 1323-amino acid protein with an intramolecular duplicated structure, each repeated half containing six potential hydrophobic transmembrane segments and a hydrophilic domain; Candida albicans [Raymond 1998]
- multispanning membrane protein with 12 transmembrane spans and two cytosolic ATP binding domains; Saccharomyces cerevisiae [Loayza 1998]
- the enzyme contains two homologous halves, each with six membrane spanning segments and a predicted ATP nucleotide binding domain. Both halves of STE6 are critical for function; Saccharomyces cerevisiae [Berkower 1991]

Molecular weight:
- 145000 Da (1 * 145000, SDS-PAGE); Saccharomyces cerevisiae [Michaelis 1993]

Stability:
- metabolically unstable in wild-type strain; Saccharomyces cerevisiae [Berkower 1994, Michaelis 1993]
- the very unstable protein is stabilized approximately 3fold in a ubc4 ubc5 mutant, strongest stabilization in the vacuolar pep4 mutant; Saccharomyces cerevisiae [K๖lling 1994]
- two independent degradative systems, the vacuolar Pep4p-dependent proteases and the cytosolic proteasome are both involved, either directly or indirectly, in the metabolic degradation of the alpha-factor-transporting ATPase; Saccharomyces cerevisiae [Loayza 1998]

Enzyme: EC 7.4.2.7: ABC-type alpha-factor-pheromone transporter.
Class: Translocases > Catalysing the translocation of amino acids and peptides > Linked to the hydrolysis of a nucleoside triphosphate
Synonyms: More, STE6 gene product, Ste6, Ste6p, HST6 gene product, ABC transporter Ste6, ATP-binding cassette (ABC) transporter Ste6, yeast alpha-factor transporter, alpha-factor transporter Ste6, alpha-factor-transporting ATPase, ABC transporter, adenosine triphosphate-binding cassette transporter
Protein:
- Saccharomyces cerevisiae, Candida albicans [Berkower 1994, Berkower 1991, Browne 1996, Raymond 1998, Kuchler 1993, Loayza 1998, Michaelis 1993, K๖lling 1994, Losko 2001, Huyer 2006]
- MATa his3-DELTA200 leu2-3,112 lys2-801 DELTAste6::LEU2 trp1-DELTA63 ura3-52; Saccharomyces cerevisiae, Saccharomyces cerevisiae RKY959 [K๖lling 2002]
- gene STE6; Drosophila melanogaster [Ricardo 2009]
- strains SM1058, SM1934, SM2721 and SM2187; Saccharomyces cerevisiae [Kelm 2004]
- STE6 (P12866); Saccharomyces cerevisiae [Proff 2001]
Names used:
- the enzyme is a member of the ABCB family; Drosophila melanogaster [Ricardo 2009]
- ABC transporter; Drosophila melanogaster [Ricardo 2009]
- ABC transporter Ste6; Saccharomyces cerevisiae [Proff 2001]
- adenosine triphosphate-binding cassette transporter; Drosophila melanogaster [Ricardo 2009]
- alpha-factor-transporting ATPase; Saccharomyces cerevisiae [Huyer 2006]
- ATP-binding cassette (ABC) transporter Ste6; Saccharomyces cerevisiae [Losko 2001]
- HST6 gene product; Candida albicans [Raymond 1998]
- Ste6; Saccharomyces cerevisiae [Kuchler 1993, K๖lling 1994, K๖lling 2002, Proff 2001]
- STE6 gene product; Saccharomyces cerevisiae [Berkower 1994, Kuchler 1993]
- Ste6p; Saccharomyces cerevisiae, Drosophila melanogaster [Browne 1996, Loayza 1998, Kelm 2004, Huyer 2006, Ricardo 2009]
- yeast alpha-factor transporter; Saccharomyces cerevisiae [Kelm 2004]

References:
[Berkower 1994] Berkower, C.; Loayza, D.; Michaelis, S. Metabolic instability and constitutive endocytosis of STE6, the alpha-factor transporter of Saccharomyces cerevisiae (1994), Mol. Biol. Cell, 5, 1185-1198.
[Berkower 1991] Berkower, C.; Michaelis, S. Mutational analysis of the yeast alpha-factor transporter STE6, a member of the ATP binding cassette (ABC) protein superfamily (1991), EMBO J., 10, 3777-3785.
[Browne 1996] Browne, B.L.; McClendon, V.; Bedwell, D.M. Mutations within the first LSGGQ motif of Ste6p cause defects in alpha-factor transport and mating in Saccharomyces cerevisiae (1996), J. Bacteriol., 178, 1712-1719.
[Raymond 1998] Raymond, M.; Dignard, D.; Alarco, A.M.; Mainville, N.; Magee, B.B.; Thomas, D.Y. A Ste6p/P-glycoprotein homologue from the asexual yeast Candida albicans transports the alpha-factor mating pheromone in Saccharomyces cerevisiae (1998), Mol. Microbiol., 27, 587-598.
[Kuchler 1993] Kuchler, K.; Dohlman, H.G.; Thorner, J. The alpha-factor transporter (STE6 gene product) and cell polarity in the yeast Saccharomyces cerevisiae (1993), J. Cell Biol., 120, 1203-1215.
[Loayza 1998] Loayza, D.; Michaelis, S. Role for the ubiquitin-proteasome system in the vacuolar degradation of Ste6p, the alpha-factor transporter in Saccharomyces cerevisiae (1998), Mol. Cell. Biol., 18, 779-789.
[Michaelis 1993] Michaelis, S. STE6, the yeast alpha-factor transporter (1993), Semin. Cell Biol., 4, 17-27.
[K๖lling 1994] K๖lling, R.; Hollenberg, C.P. The ABC-transporter Ste6 accumulates in the plasma membrane in a ubiquintinated form in endocytosis mutants (1994), EMBO J., 13, 3261-3271.
[K๖lling 2002] K๖lling, R. Mutations affecting phosphorylation, ubiquitination and turnover of the ABC-transporter Ste6 (2002), FEBS Lett., 531, 548-552.
[Losko 2001] Losko, S.; Kopp, F.; Kranz, A.; Kolling, R. Uptake of the ATP-binding cassette (ABC) transporter Ste6 into the yeast vacuole is blocked in the doa4 mutant (2001), Mol. Biol. Cell, 12, 1047-1059.
[Proff 2001] Proff, C.; Kölling, R. Functional asymmetry of the two nucleotide binding domains in the ABC transporter Ste6 (2001), Mol. Gen. Genet., 264, 883-893.
[Kelm 2004] Kelm, K.B.; Huyer, G.; Huang, J.C.; Michaelis, S. The internalization of yeast Ste6p follows an ordered series of events involving phosphorylation, ubiquitination, recognition and endocytosis (2004), Traffic, 5, 165-180.
[Huyer 2006] Huyer, G.; Kistler, A.; Nouvet, F.J.; George, C.M.; Boyle, M.L.; Michaelis, S. Saccharomyces cerevisiae alpha-factor mutants reveal residues critical for processing, activity, and export (2006), Eukaryot. Cell, 5, 1560-1570.
[Ricardo 2009] Ricardo, S.; Lehmann, R. An ABC transporter controls export of a Drosophila germ cell attractant (2009), Science, 323, 943-946.